Pathway figure: Natural Products as Inhibitors of JAK/STAT Signaling Pathways in Glioblastoma Treatment
Paper: The Role of Natural Products as Inhibitors of JAK/STAT Signaling Pathways in Glioblastoma Treatment. Hanieh Fahmideh, et al. Oxid Med Cell Longev. 2022;2022:7838583. PMC9526628, F2
Automatic matches of the figure's words to Homo sapiens gene names (unchecked): SOAT1, STAT1, STAT2, STAT3, STAT4, STAT6, STAT5A, STAT5B, JAK1, JAK2, JAK3, TYK2, VEGFA, VEGFB, VEGFC, VEGFD, PGF, DEFB4A, BIRC3, PTGS2, MMP1, MMP2, MMP3, MMP7, MMP8, MMP9, MMP10, MMP11, MMP12, MMP13, MMP14, MMP15, MMP16, MMP17, MMP19, MMP20, MMP21, MMP23B, MMP24, MMP25, MMP26, MMP27, MMP28, TP53, TP63, TP73

Caption: Inhibitory effects of natural products on the JAK/STAT signaling pathway in glioblastoma.
